Curated chemical-gene interactions, Comparative Toxicogenomics Database
Organism: Gallus gallus

Interactions in context:
- alpha-naphthoflavone inhibits the reaction [CYP1A1 protein results in increased metabolism of the compound] (PMID 23474502)
- CYP1A1 protein results in increased metabolism of the compound (PMID 23474502)
- furafylline inhibits the reaction [CYP1A1 protein results in increased metabolism of the compound] (PMID 23474502)
- Ketoconazole inhibits the reaction [CYP1A1 protein results in increased metabolism of the compound] (PMID 23474502)
- Piperonyl Butoxide inhibits the reaction [CYP1A1 protein results in increased metabolism of the compound] (PMID 23474502)

Compound: 7-methoxyresorufin (MeSH C076580)
